Exponential and early post-exponential lifestyles

Organism: Bacillus subtilis 168
Source: SubtiWiki functional category

Parent categories: Lifestyles

Sub-categories: Motility and chemotaxis; Biofilm formation; Genetic competence; Swarming
